MNXR110458: 13-dihydrocarminomycin,NADPH:oxygen oxidoreductase

Reaction: H(+) + O2 + NADPH + 13-dihydrocarminomycin = NADP(+) + carminomycin + 2 H2O
Mass and charge balanced.
EC numbers: 1.14.13.181 (13-deoxydaunorubicin hydroxylase)

The same reaction in each source database:
- KEGG R06692 (13-dihydrocarminomycin,NADPH:oxygen oxidoreductase): 13-Dihydrocarminomycin + NADPH + H+ + Oxygen <=> Carminomycin + NADP+ + 2 H2O
- MetaCyc RXN-16479: 13-dihydrocarminomycin + NADPH + H+ + dioxygen => carminomycin + NADP+ + 2 H2O
- Rhea 56364: 13-dihydrocarminomycin + NADPH + O2 + H(+) = carminomycin + NADP(+) + 2 H2O
- ModelSEED rxn39757 (13-dihydrocarminomycin,NADPH:oxygen oxidoreductase): NADPH + O2 + H+ + 13-Dihydrocarminomycin = 2 H2O + NADP + Carminomycin
